# ONECUT2 (one cut homeobox 2)

Organism: Homo sapiens
Source: TRRUST v2
Content: regulatory links found by sentence-based text mining and checked by hand

Activated targets (1):
- MITF (melanocyte inducing transcription factor): PMID 11478782

Repressed targets (1):
- SYTL4 (synaptotagmin like 4): PMID 16831872
